MetaCyc pathway: D-sorbitol biosynthesis I

3 reactions in ModelSEED biochemistry, ordered through shared intermediates.

1. rxn02380 | beta-D-Glucose 6-phosphate ketol-isomerase | beta-D-Glucose 6-phosphate <=> D-fructose-6-phosphate | EC 5.3.1.9; dG'0 0.7 +/- 0.3 kcal/mol (openTECR)
2. rxn20522 | glucose-6-phosphate isomerase | beta-D-Glucose 6-phosphate <=> beta-D-Fructose 6-phosphate | EC 5.3.1.9; dG'0 0.7 +/- 0.3 kcal/mol (openTECR)
3. rxn33838 | Glucose 6 Phosphate Isomerase | D-glucose-6-phosphate <=> beta-D-Fructose 6-phosphate | EC 5.3.1.9; dG'0 0.7 +/- 0.3 kcal/mol (openTECR)

Classes: Sorbitol Biosynthesis; UDP-N-acetyl-D-glucosamine Biosynthesis; Sucrose Biosynthesis; UDP-N-acetyl-D-galactosamine Biosynthesis; Glycogen and Starch Biosynthesis; Formaldehyde Oxidation; Gluconeogenesis; Sucrose Degradation; Fermentation to Lactate; GDP-sugar Biosynthesis; Pyruvate Fermentation to Ehanol; Sugar Alcohol Biosynthesis; Fermentation to Acetate; Sugar Derivative Biosynthesis; UDP-sugar Biosynthesis; Fermentation of Pyruvate; Fermentation to Short-Chain Fatty Acids; Fermentation to Alcohols; Polysaccharide Biosynthesis; C1 Compound Utilization and Assimilation; Cell Wall Biosynthesis; ; Sugar Nucleotide Biosynthesis; Sugar Degradation; Carboxylate Degradation; Glycan Biosynthesis; Sugar Biosynthesis; Cell Structure Biosynthesis; Glycan Pathways; Carbohydrate Degradation; Metabolic Clusters; Generation of Precursor Metabolite and Energy; Carbohydrate Biosynthesis; Degradation/Utilization/Assimilation; Secondary Metabolite Biosynthesis

Contained in: GDP-mannose biosynthesis; sucrose biosynthesis III; sucrose degradation IV (sucrose phosphorylase); sucrose degradation III (sucrose invertase); UDP-N-acetyl-D-galactosamine biosynthesis III; formaldehyde oxidation I; UDP-N-acetyl-D-glucosamine biosynthesis I; sucrose degradation II (sucrose synthase); 1,5-anhydrofructose degradation; 1,3-propanediol biosynthesis (engineered); UDP-N-acetyl-D-glucosamine biosynthesis II; O-antigen building blocks biosynthesis (E. coli)